Organism: Pseudomonas fluorescens (strain Pf0-1)

Sub-pathway: (S)-dihydroorotate from bicarbonate
Step 2 of 3: Aspartate carbamoyltransferase catalytic subunit, gene pyrB (Pfl01_5314), UniProt Q3K5A3, EC 2.1.3.2
  carbamoyl phosphate + L-aspartate = N-carbamoyl-L-aspartate + phosphate + H(+) [RHEA:20013]
  Function: Catalyzes the condensation of carbamoyl phosphate and aspartate to form carbamoyl aspartate and inorganic phosphate, the committed step in the de novo pyrimidine nucleotide biosynthesis pathway.
  Evidence for the pathway: by sequence model
Step 3 of 3: Dihydroorotase, gene pyrC (Pfl01_4519), UniProt Q3K7J8, EC 3.5.2.3
  (S)-dihydroorotate + H2O = N-carbamoyl-L-aspartate + H(+) [RHEA:24296]
  Cofactors: Zn(2+)
  Evidence for the pathway: by sequence model

Sub-pathway: orotate from (S)-dihydroorotate (quinone route)
Step 1 of 1: Dihydroorotate dehydrogenase (quinone), gene pyrD (Pfl01_1786), UniProt Q3KFC7, EC 1.3.5.2
  (S)-dihydroorotate + a quinone = orotate + a quinol [RHEA:30187]
  Cofactors: FMN
  Location: Cell membrane; Peripheral membrane protein
  Evidence for the pathway: by sequence model

Sub-pathway: UMP from orotate
Step 1 of 2: Orotate phosphoribosyltransferase, gene pyrE (Pfl01_5544), UniProt Q3K4M3, EC 2.4.2.10
  orotidine 5'-phosphate + diphosphate = orotate + 5-phospho-alpha-D-ribose 1-diphosphate [RHEA:10380]
  Cofactors: Mg(2+)
  Function: Catalyzes the transfer of a ribosyl phosphate group from 5-phosphoribose 1-diphosphate to orotate, leading to the formation of orotidine monophosphate (OMP).
  Evidence for the pathway: by sequence model
Step 2 of 2: Orotidine 5'-phosphate decarboxylase, gene pyrF (Pfl01_4196), UniProt Q3K8H1, EC 4.1.1.23
  orotidine 5'-phosphate + H(+) = UMP + CO2 [RHEA:11596]
  Evidence for the pathway: by sequence model

Pathway: UMP biosynthesis via de novo pathway (pyrimidine metabolism) in Pseudomonas fluorescens (strain Pf0-1).
